Biosynthesis and antifungal activity of fungus-induced O-methylated flavonoids in maize
Biosynthesis and antifungal activity of fungus-induced O-methylated flavonoids in maize. Christiane Förster, et al. Plant Physiol. 2022 Jan;188(1):167-190. PMC8774720, F6

Upregulation of the flavonoid biosynthetic pathway by fungal infection. A, Expression of genes putatively involved in the flavonoid biosynthetic pathway in damaged and water-treated control leaves (DAM) or in damaged and B. maydis-infected leaves (SLB) of W22 after 4 d of treatment. Transcriptomes were sequenced and mapped to the Z. mays W22 NRGene V2 genome. RPKM values (means; n = 4) for each gene are shown as a heat map next to the gene abbreviation: DAM (left column) and SLB (right column). For statistics, corresponding gene abbreviations and gene IDs see . B, Quantitative LC–MS/MS analysis of representative flavonoids in the same samples. Metabolite amounts are given in microgram per gram fresh weight for DAM (left column) and SLB (right column). RPKM, reads per kilobase per million reads mapped.
